Pathway figure: Stepped care model for pain treatment
Paper: Resolving Long-Standing Uncertainty about the Clinical Efficacy of Transcutaneous Electrical Nerve Stimulation (TENS) to Relieve Pain: A Comprehensive Review of Factors Influencing Outcome. Mark I. Johnson. Medicina (Kaunas). 2021 Apr;57(4):378. PMC8070828, F3

Caption: Stepped care model for pain treatment. Based on von Korff et al. []. Non-invasive neuromodulation techniques such as TENS are considered as adjuncts or as standalone treatment options at all steps of the care pathway. GP; General Practitioner: MDT; Multidisciplinary team: Psychol.; Psychology: Physio.; Physiotherapy: Comp. med.; Complementary medicine: NSAIDs; Non-Steroidal Anti-Inflammatory Drugs: SCS; Spinal Cord Stimulation: DBS; Deep Brain Stimulation: ITDD; Intrathecal Drug Delivery.
